Reaction: NADH:hydrogen-peroxide oxidoreductase
KEGG reaction R00090

## Equation
Hydrogen peroxide + NADH + H+ <=> NAD+ + 2 H2O

## Compounds
H2O (C00001, H2O)
NAD+ (C00003, C21H28N7O14P2)
NADH (C00004, C21H29N7O14P2)
Hydrogen peroxide (C00027, H2O2)
H+ (C00080, H)

## Substrate-product pairs
NAD+ / NADH (RC00001)

## Enzymes
NADH peroxidase (EC 1.11.1.1)

## Cross-references
RHEA: 18512
